Organism: Homo sapiens
Source: miRTarBase
Content: experimentally tested microRNA to target interactions; genes are those of the organism named

Weak evidence from HITS-CLIP, PMID 19536157 (10):
THOC5, SHE, HP1BP3, PHF12, TRDN, PCLAF, NUP93, TADA3, PER2, COPS8

Weak evidence from HITS-CLIP, PMID 23313552 (53):
- DOCK7 (dedicator of cytokinesis 7)
- NARF (nuclear prelamin A recognition factor)
- RBM12B (RNA binding motif protein 12B)
- SCARF1 (scavenger receptor class F member 1)
- ATP13A4 (ATPase 13A4)
- ZNF101 (zinc finger protein 101)
- LAX1 (lymphocyte transmembrane adaptor 1)
- NUP35 (nucleoporin 35)
- AFF3 (ALF transcription elongation factor 3)
- EMC1 (ER membrane protein complex subunit 1)
- C5AR2 (complement C5a receptor 2)
- ZYG11A (zyg-11 family member A, cell cycle regulator)
- HERPUD2 (HERPUD family member 2)
- GLG1 (golgi glycoprotein 1)
- DAND5 (DAN domain BMP antagonist family member 5)
- MCF2L2 (MCF.2 cell line derived transforming sequence-like 2)
- DNA2 (DNA replication helicase/nuclease 2)
- LRRC3C (leucine rich repeat containing 3C)
- FAHD1 (FAH domain containing oxaloacetate decarboxylase 1)
- ITPRIPL2 (ITPRIP like 2)
- HMX3 (H6 family homeobox 3)
- CFAP97D1 (CFAP97 domain containing 1)
- IRAK1BP1 (interleukin 1 receptor associated kinase 1 binding protein 1)
- C3 (complement C3)
- ATL2 (atlastin GTPase 2)
- LYZ (lysozyme)
- SIX4 (SIX homeobox 4)
- ALDH1B1 (aldehyde dehydrogenase 1 family member B1)
- MCTS1 (MCTS1 re-initiation and release factor)
- TUFT1 (tuftelin 1)
- PPIL6 (peptidylprolyl isomerase like 6)
- PDK3 (pyruvate dehydrogenase kinase 3)
- FAM234B (family with sequence similarity 234 member B)
- TIPIN (TIMELESS interacting protein)
- RPS19 (ribosomal protein S19)
- ZNF749 (zinc finger protein 749)
- TMEM184C (transmembrane protein 184C)
- TNFRSF13C (TNF receptor superfamily member 13C)
- TPGS1 (tubulin polyglutamylase complex subunit 1)
- GINM1 (glycosylated integral membrane protein 1)
- CHRFAM7A (CHRNA7 (exons 5-10) and FAM7A (exons A-E) fusion)
- UBXN2A (UBX domain protein 2A)
- CHST6 (carbohydrate sulfotransferase 6)
- C3orf70 (chromosome 3 open reading frame 70)
- PPIL4 (peptidylprolyl isomerase like 4)
- H2AC11 (H2A clustered histone 11)
- AGMAT (agmatinase (putative))
- ZNF383 (zinc finger protein 383)
- STK4 (serine/threonine kinase 4)
- PLXNA3 (plexin A3)
- CCDC80 (coiled-coil domain containing 80)
- TVP23C (trans-golgi network vesicle protein 23 homolog C)
- MYPN (myopalladin)

Weak evidence from HITS-CLIP, PMID 23706177 (18):
A1BG, CA5B, DNAJC28, EIF4EBP1, LIX1L, MDM2, MED28, MIGA1, NF2, PRXL2C, PSMD9, RBM28, RPL12, SUSD5, TIMM10B, TMCO1, TRMO, ZNF292

Weak evidence from HITS-CLIP, PMID 23824327 (142):
MFSD2A, NDUFB5, OR51E2, EIF4EBP2, ELOVL6, TMED8, TAF13, ZNF610, HAUS3, CD209, ABHD17B, EPB41, USP1, RSRC1, JAZF1, ACACB, JAK3, LIN9, UGGT1, DNAL1, ANKFY1, HSD17B12, SLC16A4, SERF1B, NUP42,
TMEM145, ORAI2, TMED4, SIGLEC9, LRTOMT, SLFN12L, ZNF556, AMER3, XKR4, ACAD8, PDCL3, SRPX2, H2BC15, EHD4, ZBTB8A, CSE1L, CCNG1, ZNF652, VEGFC, VGLL3, FUS, BBS5, DEFB105B, NDUFC2, POU2F3,
CCDC141, SLC24A4, METTL8, NEK9, TIMELESS, OLFML2A, HYCC2, ZNF286B, H2AC12, KLLN, MELK, ZNF234, DEFB105A, GPR75, OTUD7B, MCMDC2, CLOCK, SNRNP48, FASLG, TBC1D24, CLMP, ANKRD42, TIMM29, NRXN3, KIAA1210,
NOL9, AHSA2P, ACAP2, CYP1A2, TTC39A, GTF2H1, ABCF3, CCT4, SLC35E2A, FUT1, GK5, TACO1, SH2B3, CHEK1, KLHDC8A, CHAF1B, ZDHHC24, CPE, POLQ, ZNF566, TBC1D15, S1PR2, RNASEH2B, SEC63, ALG9,
RPL27A, SF3A1, FBXL20, REEP3, PABPC1L2B, CASS4, FRMD8, ZBTB8B, HACE1, TRAPPC2, PXMP4, GOSR1, SLC11A2, MBD3, ZFP69B, SLC25A16, SNRPD1, DTX3L, MYLK3, CASTOR2, ALG14, ZNF286A, SC5D, POLA2, UTP4,
RNF115, PTCHD3, ZNF43, ENTPD1, ATAT1, PABPC1L2A, CDC14B, PGM3, ZC3H12B, ATG2A, POFUT2, ZNF445, TRIM16L, AVPR1A, TACR2, RBM22, SERF1A

Weak evidence from HITS-CLIP, PMID 24906430 (6):
ANGPT4, GMPR, LANCL3, SPRYD4, TANGO2, ZNF543

Weak evidence from HITS-CLIP, PMID 27418678 (11):
- ABCB7 (ATP binding cassette subfamily B member 7)
- ADGRF2P (adhesion G protein-coupled receptor F2, pseudogene)
- COX6B1 (cytochrome c oxidase subunit 6B1)
- HSBP1 (heat shock factor binding protein 1)
- IKZF3 (IKAROS family zinc finger 3)
- KLHL11 (kelch like family member 11)
- OR7D2 (olfactory receptor family 7 subfamily D member 2)
- SSBP2 (single stranded DNA binding protein 2)
- TRMT2B (tRNA methyltransferase 2B)
- UBC (ubiquitin C)
- ZNF730 (zinc finger protein 730)

Weak evidence from HITS-CLIP, PMID 28735896 (2):
- RGS16 (regulator of G protein signaling 16)
- UQCRFS1 (ubiquinol-cytochrome c reductase, Rieske iron-sulfur polypeptide 1)

Weak evidence from PAR-CLIP, PMID 20371350 (5):
- ZNF277 (zinc finger protein 277)
- RNF4 (ring finger protein 4)
- TEF (TEF transcription factor, PAR bZIP family member)
- BMAL2 (basic helix-loop-helix ARNT like 2)
- RNF44 (ring finger protein 44)

Weak evidence from PAR-CLIP, PMID 21572407 (52):
AEN, AGBL5, APOC3, ATP8B3, CDK5R1, CNNM4, DUSP28, FUT9, GATA6, GON7, GPC4, GTF2E2, KIAA1958, KLHDC10, KLHL27, LETM1, MAGI3, MAP2K4, MRO, MRPS10, NPY4R, ORC1, PAICS, PDZD8, PIGR,
PIP5K1C, PLEKHA3, PPP1R37, PRRG4, PTGR3, RAB3D, SACK1F, SERPING1, SLAIN2, SLC35E1, SLC71A3P, SMARCA5, SSH3, TAF11, TFDP2, TIMM8A, TOR4A, UNKL, UTP6, VWA7, ZFYVE21, ZNF417, ZNF460, ZNF695, ZNF75A,
ZNF766, ZNF84

Weak evidence from PAR-CLIP, PMID 22012620 (6):
- PTAR1 (protein prenyltransferase alpha subunit repeat containing 1)
- ZBTB5 (zinc finger and BTB domain containing 5)
- FNBP1L (formin binding protein 1 like)
- MAPK8 (mitogen-activated protein kinase 8)
- SMU1 (SMU1 DNA replication regulator and spliceosomal factor)
- CNBP (CCHC-type zinc finger nucleic acid binding protein)

Weak evidence from PAR-CLIP, PMID 22291592 (1):
TXNDC16

Weak evidence from PAR-CLIP, PMID 23446348 (15):
- AP2B1 (adaptor related protein complex 2 subunit beta 1)
- AP3S2 (adaptor related protein complex 3 subunit sigma 2)
- ARPIN-AP3S2 (ARPIN-AP3S2 readthrough)
- C1orf35 (chromosome 1 open reading frame 35)
- CNIH1 (cornichon family member 1)
- CNOT2 (CCR4-NOT transcription complex subunit 2)
- DDX3X (DEAD-box helicase 3 X-linked)
- FOSL2 (FOS like 2, AP-1 transcription factor subunit)
- IRGQ (immunity related GTPase Q)
- MLH1 (mutL homolog 1)
- PCMTD1 (protein-L-isoaspartate (D-aspartate) O-methyltransferase domain containing 1)
- UGDH (UDP-glucose 6-dehydrogenase)
- ZFP62 (ZFP62 zinc finger protein)
- ZNF264 (zinc finger protein 264)
- ZNF394 (zinc finger protein 394)

Weak evidence from PAR-CLIP, PMID 23592263 (19):
- AVL9 (AVL9 cell migration associated)
- BMP3 (bone morphogenetic protein 3)
- CDC5L (cell division cycle 5 like)
- CYP2C19 (cytochrome P450 family 2 subfamily C member 19)
- HBP1 (HMG-box transcription factor 1)
- INSIG1 (insulin induced gene 1)
- LYRM4 (LYR motif containing 4)
- MCOLN2 (mucolipin TRP cation channel 2)
- NLRP9 (NLR family pyrin domain containing 9)
- NR2F2 (nuclear receptor subfamily 2 group F member 2)
- NUDT3 (nudix hydrolase 3)
- RILPL1 (Rab interacting lysosomal protein like 1)
- SLC9A7 (solute carrier family 9 member A7)
- TAF8 (TATA-box binding protein associated factor 8)
- TMEM120B (transmembrane protein 120B)
- TMEM239 (transmembrane protein 239)
- TTLL1 (TTL family tubulin polyglutamylase complex subunit L1)
- UBE4A (ubiquitination factor E4A)
- ZNRF3 (zinc and ring finger 3)

Weak evidence from PAR-CLIP, PMID 24398324 (2):
KIF5B, SLC12A5

Weak evidence from PAR-CLIP, PMID 26701625 (21):
TIRAP, F11R, CHST1, PCNP, ZNF850, TSPAN31, CD226, ZNF835, ZNF317, CYTH2, BPTF, CD180, ENPP1, SEPHS1, AMD1, PSMG4, ITGB8, CCNB1, HCAR1, RAD51, MTX3

Weak evidence from PAR-CLIP, PMID 27292025 (111):
GCNT3 TMEM33 WT1 PON1 EIF5A2 KLF10 ARL10 RHNO1 AQP6 NUP155 QPCT COL9A2 MARCHF6 MOCS3 LPIN3 TMEM170A RHPN2 STAT2 VPS53 C1GALT1C1 GAN RPL23 PRND TRNP1 FHL2
LAMC3 NR2F6 ELAPOR1 PLEKHG2 MRM3 RASSF9 ARL5A KNSTRN ORC6 DYNC1LI2 RBMS2 VHLL CCL16 ADA2 KCNN3 EEF2K IFT54 SYNJ2BP TMEM44 LIPH GLB1L3 RBM43 STK32A IL17RB FLCN
CEP104 SHOC2 CYP4F3 FBXO47 MPZL3 MYDGF TMEM65 CCDC8 QPCTL NCAPG2 ZNF844 PCBD2 FBXW2 SLC30A4 HTR5A-AS1 PRPS1 ARFGEF1 SRSF7 MED29 TRPV1 CARD6 ZNF555 PGPEP1 CAD SPATS2L
ZNF641 IMPACT DSEL CEP20 TATDN3 GJC1 UQCR11 TNPO1 DDX52 TERF2 C6orf141 FOXL2NB PAK2 DENND2C SMTNL2 CDCP1 PPM1K BTLA IFNLR1 KIF3A ZNF699 ZNF157 SASH1 RPL24 LRPAP1
IMP4 TSPEAR-AS2 ME2 GGCX OCIAD2 EVC NME1-NME2 APOBEC3F STEAP2 MTHFD1 WDR12

microRNA: hsa-miR-7703
